Increase, Oxidative Stress leads to Repressed expression of steroidogenic enzymes
Key event relationship 3616, AOP-Wiki
Upstream event: Increase, Oxidative Stress
Downstream event: Repressed expression of steroidogenic enzymes

Part of:
- Emerging OPFRS reproductive outcome pathway (AOP 595)